Text mining of the figure suggests these Drosophila melanogaster genes: ca, Oamb, sNPF-R, NPFR, InR

Caption: Regulation of behavior by the Insulin-Producing Cells (IPCs) in Drosophila. The IPCs modulate feeding and locomotor (shaded) behavior through the insulin pathway. Decreased insulin production/release from the brain IPCs results in decreased downstream insulin signaling and leads to increased ethanol (EtOH) sensitivity and motivated foraging. Decreased insulin signaling in sNPFR (short Neuropeptide F Receptor) expressing odor receptor neurons (ORNs) and in NPFR (Neuropeptide F Receptor) expressing neurons, increases the sensitivity of ORNs to odors and increases the attraction of flies towards normally aversive or noxious food sources, respectively. With respect to locomotion, octopaminergic neurons signal through the IPCs to promote wake; however, this effect is independent of insulin signaling. Insulin signaling in the corpus allatum (CA), a non-neuronal endocrine gland (indicated by square), drives sexual dimorphism of locomotor patterns. Lastly, insulin signaling in the circadian small ventrolateral neurons (sLNVs) modifies the sensitivity of rest: Lactivity rhythms to oxidative stress.
Paper: Regulation of insect behavior via the insulin-signaling pathway. Renske Erion, et al. Front Physiol. 2013;4:353. PMC3847551, F1
Pathway figure: Regulation of behavior by the Insulin-Producing Cells (IPCs) in Drosophila
